Relations of Homo sapiens MRPL23-AS1 in Comparative Toxicogenomics Database, through Pathway Commons

MRPL23-AS1 is affected by N,N-diethyl-m-toluamide [PMID 28991164]; benzo[a]pyrene [PMID 27901495]; fipronil [PMID 28991164]; sodium arsenite [PMID 29301061]; valproic acid [PMID 29154799].